RHEA:54984: a ubiquinol = 2 e(-) + a ubiquinone + 2 H(+)

Participants:
- a ubiquinol: POLYMER:9566; formula C9H12O4(C5H8)n, charge (0)(0)n; polymer of CHEBI:17976
- 2 x e(-) [electron]: CHEBI:10545
- 2 x H(+) [hydron]: CHEBI:15378; formula H, charge 1; SMILES [H+]
- a ubiquinone: POLYMER:9565; formula C9H10O4(C5H8)n, charge (0)(0)n; polymer of CHEBI:16389
Status: approved, chemically balanced.
Comment: RHEA:54984 part of RHEA:40527

Literature: PMID:19019148, PMID:1850294, PMID:3281937, PMID:15728392
